Reaction: Fluoren-9-one + Oxygen + H+ + NADH <=> 1-Hydro-1,1a-dihydroxy-9-fluorenone + NAD+
KEGG reaction R07799

Equation
Fluoren-9-one + Oxygen + H+ + NADH <=> 1-Hydro-1,1a-dihydroxy-9-fluorenone + NAD+

Compounds
NAD+ (C00003, C21H28N7O14P2)
NADH (C00004, C21H29N7O14P2)
Oxygen (C00007, O2)
H+ (C00080, H)
Fluoren-9-one (C06712, C13H8O)
1-Hydro-1,1a-dihydroxy-9-fluorenone (C16262, C13H10O3)

Substrate-product pairs
NAD+ / NADH (RC00001)
Fluoren-9-one / 1-Hydro-1,1a-dihydroxy-9-fluorenone (RC02009)

Pathways
Polycyclic aromatic hydrocarbon degradation (map00624)
Metabolic pathways (map01100)
Microbial metabolism in diverse environments (map01120)

Enzymes
(EC 1.14.12.-)

Orthologs
dibenzofuran dioxygenase subunit alpha (dbfA1, K14599)
dibenzofuran dioxygenase subunit beta (dbfA2, K14600)

Comment
9-fluorenone-3,4-dioxygenase: DbfA
